MNXR169369: reaction in the MetaNetX namespace

Reaction: 2 reduced [adrenodoxin] + 20S,23-dihydroxycholecalciferol + O2 = 2 oxidized [adrenodoxin] + 20S,23,24-trihydroxycholecalciferol + H2O
Not balanced or not checked.

The same reaction in each source database:
- Rhea 49392: 20S,23-dihydroxycholecalciferol + 2 reduced [adrenodoxin] + O2 + 2 H(+) = 20S,23,24-trihydroxycholecalciferol + 2 oxidized [adrenodoxin] + H2O
